MNXR131494: EX mma LPAREN e RPAREN

Reaction: methylamine (MNXM255) [side 1] = methylamine (MNXM255) [side 2]
Mass and charge balanced. Transport between compartments.
Compounds:
- methylamine (MNXM255; chebi:59338), CH6N, charge 1, SMILES [H]C([H])([H])[N+]([H])([H])[H]

The same reaction in each source database:
- BiGG EX_mma_e (EX mma LPAREN e RPAREN): Methylamine [model boundary] = Methylamine [extracellular]
- BiGG MMAt2e (Facilitated Diffusion via Aquaporin into Extracellular Space): Methylamine [extracellular] = Methylamine [cytosol]
- Rhea 74391: methylamine(out) = methylamine(in)
- SABIO-RK 12762: Methylammonium [inside] <=> Methylammonium [outside]
- ModelSEED rxn31759 (TR_met157_c_m): Methanamine [inside] = Methanamine [outside]
- VMH MMAt2e: methylammonium [cytosol] => methylammonium [extracellular]
- VMH MMAt2epp: methylammonium [cytosol] => methylammonium [periplasm]
- VMH MMAtex: methylammonium [extracellular] => methylammonium [periplasm]
